# Elagolix sodium (USAN)
KEGG drug D09336
Also called: Orilissa (TN)

Properties
- Formula: C32H29F5N3O5. Na
- Exact mass: 653.1925
- Mol weight: 653.57

Efficacy
- Anti-endometriosis, Gonadotropin-releasing hormone receptor antagonist

Diseases
- Endometriosis

Targets
- GNRHR

Pathways of the targets
- Neuroactive ligand-receptor interaction (hsa04080)
- GnRH signaling pathway (hsa04912)

Classification
- Anatomical Therapeutic Chemical (ATC) classification > H SYSTEMIC HORMONAL PREPARATIONS, EXCL. SEX HORMONES AND INSULINS > H01 PITUITARY AND HYPOTHALAMIC HORMONES AND ANALOGUES > H01C HYPOTHALAMIC HORMONES > H01CC Anti-gonadotropin-releasing hormones > H01CC03 Elagolix
- USP drug classification > Hormonal Agents, Suppressant (Pituitary) > Elagolix
- Target-based classification of drugs > G Protein-coupled receptors > Rhodopsin family > Gonadotropin-releasing hormone > GNRHR
- New drug approvals in the USA [br08319.html] > New molecular entities and new therapeutic biological products
- New drug approvals in the USA, Europe and Japan [br08328.html] > Approval dates by FDA, EMA and PMDA
- Pharmacogenomic biomarkers [br08341.html] > Polymorphisms and mutations affecting drug response

Comment
- Management of hormone-dependent diseases such as endometrisis, uterine fibroids, prostate cancer, and benign prostatic hyperplasia
- ATC code: H01CC03
- Chemical structure group: DG01345
- Product (DG01345): D09336<US>
- Product (mixture): D12137<US>

Cross-references
- CAS: 832720-36-2
- PubChem: 96026016
- LigandBox: D09336
